SYG1 (SGD:S000001309)
Organism: Saccharomyces cerevisiae S288C
Type: Gene Ontology causal activity model

Annotated activities:
- SYG1 acts in signal transduction [PMID 7592711]
- SYG1 has no recorded molecular function [GO_REF:0000015]
Other statements:
- SYG1 (located in fungal-type vacuole membrane) [PMID 26928762]
- SYG1 (located in mitochondrion) [PMID 14576278]
- SYG1 (located in plasma membrane) [PMID 7592711]